Transport systems of one family in the Transporter Classification Database (Putative transport proteins).

Uncharacterized protein of 335 aas and 9 TMSs
  Example: UP of Lokiarchaeum sp. GC14_75
  Protein: KKK43369 - KKK43369.1 hypothetical protein Lokiarch_27450 - Lokiarchaeum sp. GC14_75 - 9 TMS

Uncharacterized protein of 346 aas and 10 TMSs
  Example: UP of Candidatus Thorarchaeota
  Protein: RDE14990 - RDE14990.1 hypothetical protein C4K48_05185 - Candidatus Thorarchaeota archaeon - 10 TMS

Uncharacterized protein of 352 aas and 10 TMSs
  Example: UP of Candidatus Heimdallarchaeota
  Protein: OLS32906 - OLS32906.1 hypothetical protein HeimAB125_04310 - Candidatus Heimdallarchaeota archaeon AB_125 - 10 TMS

Uncharacterized protein of 344 aas and 10 TMSs
  Example: UP of Candidatus Odinarchaeota
  Protein: OLS18252 - OLS18252.1 hypothetical protein OdinLCB4_14910 - Candidatus Odinarchaeota archaeon LCB_4 - 10 TMS

Name of this entry: The Asgard Archaeal 9/10 TMS Protein (AsAr9/10Pr) Family (TC 9.B.303).